Frv fructose-like enzyme II complex
Organism: Escherichia coli K-12
Complex Portal accession: CPX-5979
Also called: Fructose PTS permease complex; Fructose permease complex; PTS system fructose-specific EII complex

Probably involved in the transport of fructose across the cell membrane as part of the phosphoenolpyruvate:sugar phosphotransferase system (PTS). The fructose-specific PTS has no requirement for hpr/ptsH (P0AA04), fvuB combines a IIA domain with a HPr domain. frvA contains a duplicated EIIB domain (EIIB' domain) in the N-terminal which lacks the active site and functions to facilitate phosphoryl transfer between the EIIA domain of diphosphoryl transfer protein and the EIIB domain.

Properties: The bacterial phosphoenolpyruvate:sugar phosphotransferase system (PTS) couples a phosphorylation cascade to active sugar translocation across the membrane. The first two steps of the PTS involve autophosphorylation of enzyme I (EI, P08839) by phosphoenolpyruvate and subsequent phosphoryl transfer to a histidine phosphocarrier protein (hpr). The phosphoryl group is transferred from HPr to a sugar-specific permease complex. The EII complexes usually consist of three proteins or protein domains, IIA, IIB and IIC, The IIA and IIB proteins are cytoplasmic phosphoryl carrier proteins or protein domains while the membrane-embedded IIC proteins/domains catalyze sugar phosphorylation concomitantly with sugar uptake into the cytoplasm.

Gene Ontology: fructose import across plasma membrane (GO:1990539); transmembrane transporter complex (GO:1902495); phosphoenolpyruvate-dependent sugar phosphotransferase system (GO:0009401); protein-phosphocysteine-D-fructose-phosphotransferase system transporter activity (GO:0090582); protein-N(PI)-phosphohistidine-fructose phosphotransferase system transporter activity (GO:0022877)

Components:
- frvB (Fructose-like PTS system EIIBC component, UniProt P32154)
- frvA (PTS system fructose-like EIIA component, UniProt P32155)

Ligands: D-Fructose (CHEBI:37721)
EC: 2.7.1.202
Rhea reactions: RHEA:49252
Evidence: biological system reconstruction evidence based on inference from background scientific knowledge used in manual assertion (ECO:0005547)
References: PMID 8019415, PMID 16339738